Data on one enzyme class from the literature (BRENDA)
Reaction: (2Z,4S,5R)-2-amino-4,5,6-trihydroxyhex-2-enoate = (4S,5R)-4,5,6-trihydroxy-2-iminohexanoate

Iwamoto, R.; Imanaga, Y. D-Glucosaminate (1984), Methods Enzym. Anal. , 3rd Ed. (Bergmeyer, H. U. , ed. ), 5, 253-262.
Organisms: Agrobacterium tumefaciens
Substrates and products: D-galactosaminate -> ?; D-glucosaminate -> 2-dehydro-3-deoxy-D-gluconate + NH3; D-mannosaminate -> ?; D-serine -> pyruvate + NH3; D-threonine -> 2-oxobutanoate + NH3; DL-allothreonine -> 3-hydroxy-2-oxobutanoate + NH3; L-serine -> pyruvate + NH3
Specific activity: 372 µmol/min/mg
pH optimum: 8.3 (potassium phosphate buffer); 9 (Tris/HCl and NaHCO3/Na2CO3 buffer)

Imanaga, Y. Metabolism of D-glucosamine. III. Enzymic degradation of D-glucosaminic acid (1958), J. Biol. Chem., 45, 647-650.
Organisms: Soil bacterium, unidentified
Substrates and products: D-glucosaminate => 2-dehydro-3-deoxy-D-gluconate + NH3 [Soil bacterium]

Merrick, J.M.; Roseman, S. D-Glucosaminic acid dehydrase (1966), Methods Enzymol., 9, 657-660.
Organisms: Soil bacterium, unidentified
Substrates and products: D-glucosaminate => 2-dehydro-3-deoxy-D-gluconate + NH3 [Soil bacterium]
Cofactors: pyridoxal 5'-phosphate required for activity [Soil bacterium]
Activators (+): 2-mercaptoethanol required for activity [Soil bacterium]
Storage: -18°C, 6 months, substantial decrease of activity [Soil bacterium]
KM (mM): 8.8 D-glucosaminic acid [Soil bacterium]
Specific activity (µmol/min/mg): 140 240 [Soil bacterium]
pH Optimum: 7.7 8.1 phosphate buffer [Soil bacterium]

Iwamoto, R.; Amano, C.; Ikehara, K.; Ushida, N. The D-glucosaminate dehydratase alpha-subunit from Pseudomonas fluorescens exhibits thioredoxin reductase activity (2003), Biochim. Biophys. Acta, 1647, 310-314.
Organisms: Pseudomonas fluorescens
Substrates and products: D-glucosaminate -> 2-dehydro-3-deoxy-D-gluconate + NH3 (alpha,beta-elimination reaction); D-glucosaminate -> pyruvate + glyceraldehyde + NH3 (aldolase reaction); thioredoxin + NADP+ -> ? + NADPH (alpha2 homodimer also has thioredoxin reductase activity)
Cofactors: NADPH (dependent); pyridoxal 5'-phosphate
KM: 0.0044 mM for thioredoxin (pH 8); 0.0113 mM for NADPH (pH 8); 0.0113 mM for pyridoxal 5'-phosphate (pH 8); 0.0113 mM for D-glucosaminic acid (pH 8)
Subunits: dimer (2 * 33900, alpha2-homodimer, SDS-PAGE); dimer (2 * 35000, alpha,beta-heterodimer, SDS-PAGE); dimer (2 * 45000, beta2-homodimer, SDS-PAGE)
Molecular weight: 33900 Da (2 * 33900, alpha2-homodimer, SDS-PAGE); 35000 Da (2 * 35000, alpha,beta-heterodimer, SDS-PAGE); 45000 Da (2 * 45000, beta2-homodimer, SDS-PAGE); 70000 Da (alpha2-homodimer, SDS-PAGE); 80000 Da (alphabeta-heterodimer, SDS-PAGE); 90000 Da (beta2-homodimer, SDS-PAGE)
pH optimum: 8
Purification: alpha-subunit

Enzyme: EC 4.3.1.9: glucosaminate ammonia-lyase.
Class: Lyases > Carbon-nitrogen lyases > Ammonia-lyases
Synonyms: ammonia-lyase, glucosaminate, D-glucosaminate dehydrogenase, D-glucosaminic acid dehydrase, EC 4.3.1.21, ec4.2.1.26, ec4.3.1.21, GADH
KEGG pathways: Pentose phosphate pathway
Iwamoto 2003, Protein: Q93HX6
Iwamoto 2003, Names used: D-glucosaminate dehydrogenase; EC 4.2.1.26 (formerly); EC 4.3.1.21 (formerly); GADH